MNXR122769: RXN-9347.c

Reaction: ubiquinol-9 (MNXM1094084) + Acceptor (MNXM8975) = ubiquinone-9 (MNXM1363635) + a reduced two electron carrier (MNXM36)
Not balanced or not checked.

The same reaction in each source database:
- MetaCyc RXN-9347: ubiquinol-9 + an oxidized electron carrier = ubiquinone-9 + a reduced two electron carrier
- ModelSEED rxn25513 (RXN-9347.c): Acceptor + ubiquinol(9) = Ubiquinone-9 + Donor-H2
